Reaction: Cholesterol-Ester-9,12,15,18,21-Tetra + CoA = (9Z,12Z,15Z,18Z,21Z)-tetracosapentaenoyl-CoA + cholesterol
Not balanced or not checked.

The same reaction in each source database:
- BiGG: Coenzyme A + Cholesterol-Ester-9,12,15,18,21-Tetra = Chsterol c + Tetracosapentaenoyl coenzyme A, n-3

Names: Acyl Coenzyme A:Cholesterol O-Acyltransferase

Source identifiers: BiGG HMR_3666
MetaNetX MNXR158754
